RHEA:85647: methoxyacetamide = methoxyacetonitrile + H2O

Left side:
- methoxyacetamide: CHEBI:234493; formula C3H7NO2, charge 0; SMILES COCC(N)=O
Right side:
- methoxyacetonitrile: CHEBI:234492; formula C3H5NO, charge 0; SMILES COCC#N
- H2O [water]: CHEBI:15377; formula H2O, charge 0; SMILES O
Reaction SMILES (left to right): COCC(N)=O>>COCC#N.[H]O[H]
Status: approved, chemically balanced.
Gene Ontology function: GO:0018822 nitrile hydratase activity
Comment: Published in: Asano Y., Fujishiro K., Tani Y., Yamada H. (1992) Aliphatic Nitrile Hydratase from Arthrobacter sp. J-1 Purification and Characterization. Agric. Biol. Chem. 46: 1165-1174. DOI:10.1271/bbb1961.46.1165
Specific form of: an aliphatic primary amide = an aliphatic nitrile + H2O (RHEA:12673)
